Curated chemical-gene interactions, Comparative Toxicogenomics Database
Organism: Homo sapiens

The compound results in decreased expression of mRNA:
- CNTN1, DHFR, KMT2C, PTPRA, UBE3A (PMID 12588870)
- GOLGA4, NIN (PMID 16949557)

The compound results in increased expression of mRNA:
- C7 (PMID 16949557)
- LITAF (PMID 12588870)

The compound results in decreased expression of mRNA alternative form:
- FEZ1 (PMID 12588870)

Interactions in context:
- the compound inhibits the reaction [Nicotine results in increased expression of C7 mRNA] (PMID 16949557)
- the compound inhibits the reaction [Nicotine results in decreased expression of CNTN1 mRNA] (PMID 12588870)
- the compound inhibits the reaction [Nicotine results in increased expression of CNTN1 mRNA] (PMID 16949557)
- the compound inhibits the reaction [Nicotine results in decreased expression of DHFR mRNA] (PMID 12588870)
- the compound inhibits the reaction [Nicotine results in decreased expression of EML4 mRNA] (PMID 12588870)
- the compound promotes the reaction [Nicotine results in decreased expression of FEZ1 mRNA alternative form] (PMID 12588870)
- the compound inhibits the reaction [Nicotine results in increased expression of GOLGA4 mRNA] (PMID 16949557)
- the compound inhibits the reaction [Nicotine results in decreased expression of KMT2C mRNA] (PMID 12588870)
- the compound inhibits the reaction [Nicotine results in decreased expression of LITAF mRNA] (PMID 12588870)
- the compound inhibits the reaction [Nicotine results in increased expression of NIN mRNA] (PMID 16949557)
- the compound inhibits the reaction [Nicotine results in decreased expression of PTPRA mRNA] (PMID 12588870)
- the compound inhibits the reaction [Nicotine results in decreased expression of RBBP6 mRNA] (PMID 12588870)
- the compound inhibits the reaction [Nicotine results in increased expression of SOS1 mRNA] (PMID 16949557)
- the compound inhibits the reaction [Nicotine results in decreased expression of TFPI2 mRNA] (PMID 12588870)
- Nicotine inhibits the reaction [the compound results in decreased expression of UBE3A mRNA] (PMID 12588870)
- the compound inhibits the reaction [Nicotine results in decreased expression of ZFR mRNA] (PMID 12588870)

Compound: alpha-cobratoxin (MeSH C025154)
